Relations of Homo sapiens PSAT1 in Recon X, through Pathway Commons
The pairs below are inferred automatically from reactions and complexes. Any citations are for those, not for the pair itself.

PSAT1 catalyses a step that follows the step catalysed by ASNS [PMID 2564390, 2886907, 12633500]; BCAT1 [PMID 6933702, 9165094, 12633500, 16141215]; CAD [PMID 19472, 4684686, 8619816, 12633500]; CTPS2 [PMID 10899599, 12633500, 16179339, 16820675]; FTCD [PMID 7901203, 10773664, 12633500, 12815595]; GFPT1 [PMID 1460020, 10198162, 11842094, 12633500, 21310273]; GFPT2 [PMID 1460020, 10198162, 11842094, 12633500, 21310273]; GMPS [PMID 7706277, 8089153, 12633500, 23816837]; GOT1 [PMID 2225456, 2241899, 3346220, 6930651, 7113743, 7460273 and 5 more]; GPT [PMID 1931970, 11863375, 12633500]; GPT2 [PMID 11863375, 12633500]; HACD1 [PMID 8602861, 8661012, 10395894, 10721716, 12633500, 15489334]; HACD2 [PMID 8602861, 8661012, 10395894, 10721716, 12633500, 15489334]; HIBCH [PMID 1968061, 12633500]; KYAT1 [PMID 8908429, 10559215, 10756023, 12633500, 13357462, 15016471 and 1 more]; NADSYN1 [PMID 12547821, 12633500]; NME1 [PMID 1968061, 3511062, 12633500]; NME1-NME2 [PMID 1968061, 3511062, 12633500]; NME2 [PMID 1968061, 3511062, 12633500]; NME3 [PMID 1968061, 3511062, 12633500]; NME4 [PMID 1968061, 3511062, 12633500]; NME5 [PMID 1968061, 3511062, 12633500]; NME6 [PMID 1968061, 3511062, 12633500]; NME7 [PMID 1968061, 3511062, 12633500]; OPLAH [PMID 9516961, 9751079, 12633500, 21651516].
PSAT1 catalyses a step that follows the step catalysed by PHGDH [PMID 10713460, 11751922, 12633500, 19235232]; PKLR [PMID 1968061, 3511062, 12633500]; PKM [PMID 1968061, 3511062, 12633500]; PPAT [PMID 762062, 4348202, 4726295, 8106516, 8380692, 9108165 and 2 more]; SLC1A1 [PMID 7914198, 11242046, 12633500, 14530974, 16116111, 24578174]; SLC1A2 [PMID 7521911, 11242046, 12633500, 14530974, 14730707, 16116111 and 1 more]; SLC1A4 [PMID 11824937, 12633500, 14502423]; SLC1A6 [PMID 11242046, 12633500, 14530974, 16116111, 24578174]; SLC1A7 [PMID 11242046, 12633500, 14530974, 16116111, 24578174]; SLC25A12 [PMID 12633500, 14598172]; SLC25A13 [PMID 12633500, 14598172]; SLC25A18 [PMID 12633500, 14598172]; SLC25A20 [PMID 10823827, 12633500]; SLC25A22 [PMID 12633500, 14598172].
PSAT1 catalyses a step that precedes the step catalysed by BBOX1 [PMID 6497835, 9753662, 12633500, 20599753]; BCAT1 [PMID 6933702, 9165094, 12633500, 16141215]; FASN [PMID 4424886, 4441366, 5099217, 8329439, 10585886, 12633500 and 3 more]; GOT1 [PMID 2225456, 2241899, 3346220, 6930651, 7113743, 7460273 and 5 more]; GPT [PMID 1931970, 9866202, 11863375, 12633500, 16489927]; GPT2 [PMID 9866202, 11863375, 12633500, 16489927]; KYAT1 [PMID 8908429, 10559215, 10756023, 12633500, 13357462, 15016471 and 1 more]; PLOD1 [PMID 12633500]; PLOD3 [PMID 12633500]; PSPH [PMID 9188776, 9573387, 12213811, 12633500]; SLC13A3 [PMID 10099705, 10794676, 12633500]; SLC25A11 [PMID 12633500, 14598172]; SLC25A21 [PMID 11083877, 12633500]; SLC7A9 [PMID 12633500, 12739169]; TMLHE [PMID 627563, 11431483, 11802770, 12633500].
PSAT1 controls consumption of 3-phosphonatooxypyruvate(3-) [PMID 12633500]; L-glutamate(1-) [PMID 12633500].
PSAT1 controls production of 2-oxoglutarate(2-) [PMID 12633500]; O-phospho-L-serine [PMID 12633500].